# Lorcainide (INN)
KEGG drug D08020

Properties
- Formula: C22H27ClN2O
- Exact mass: 370.1812
- Mol weight: 370.91

Efficacy
- Antiarrhythmic

Interactions
- Drug interaction

Class
- Cardiovascular agent
- DG01653  Antiarrhythmics
- DG01652  Class I antiarrhythmic agent
- DG01650  Class Ic antiarrhythmic agent

Classification
- Anatomical Therapeutic Chemical (ATC) classification > C CARDIOVASCULAR SYSTEM > C01 CARDIAC THERAPY > C01B ANTIARRHYTHMICS, CLASS I AND III > C01BC Antiarrhythmics, class Ic > C01BC07 Lorcainide
- Drug groups > Cardiovascular agent > DG01653  Antiarrhythmics > DG01652  Class I antiarrhythmic agent > DG01650  Class Ic antiarrhythmic agent > DG00202  Lorcainide

Comment
- ATC code: C01BC07
- Chemical structure group: DG00202

Cross-references
- CAS: 59729-31-6
- PubChem: 96024713
- LigandBox: D08020
- J-GLOBAL: J18.310E
